ROS detoxification in Levilactobacillus brevis
Subsystem of Ankrah2021 - Genome scale metabolic model of Drosophila gut microbe Lactobacillus brevis (BioModels MODEL2002040005), a genome-scale metabolic model of Levilactobacillus brevis. It holds 1 reaction and 1 gene.

reaction | equation | compartment | EC | gene rule | PMID
Catalase | 2 Hydrogen peroxide -> 2 H2O + O2 | cytoplasm | 1.11.1.6 | LbDm2_0270 | - Closed in the default model.